SB219994
organism not stated, Comparative Toxicogenomics Database, MeSH C480767

Interactions in context:
- SB219994 binds to and results in increased activity of CREB1 protein (PMID 22070604)
- SB219994 binds to and results in increased activity of MED1 protein (PMID 22070604)
- SB219994 binds to and results in increased activity of PPARGC1A protein (PMID 22070604)
- SB219994 binds to and results in increased activity of SRC protein (PMID 22070604)
